Gpr63 (MGI:MGI:2135884)
GO-CAM causal activity model. Organism: Mus musculus.

Annotated activities:
- Gpr63 has G protein-coupled receptor activity [sequence similarity: PMID 11027574]
Other statements:
- Gpr63 (located in membrane) [sequence similarity: PMID 11027574]
- Gpr63 (part of signaling receptor complex) [sequence orthology: PMID 23382219]